Ortholog: pre-mRNA-splicing factor ATP-dependent RNA helicase DHX38/PRP16
KEGG ortholog K12815
Symbol: DHX38, PRP16
EC: 5.6.2.6

## Pathways
Spliceosome (map03040)

## Diseases
Retinitis pigmentosa (H00527)

## Functional classification
KEGG Orthology (KO) > Brite Hierarchies > Protein families: genetic information processing > Spliceosome
Enzymes > 5. Isomerases > 5.6  Isomerases altering macromolecular conformation > 5.6.2  Enzymes altering nucleic acid conformation > 5.6.2.6  RNA 3'-5' helicase
Spliceosome > Complex C > Other components > Step II factors

## Genes in model organisms
Homo sapiens (human): DHX38
Mus musculus (house mouse): Dhx38
Drosophila melanogaster (fruit fly): Prp16
Caenorhabditis elegans (nematode): mog-1
Saccharomyces cerevisiae (budding yeast): PRP16
Arabidopsis thaliana (thale cress): EMB3011
Rattus norvegicus (rat): Dhx38
Danio rerio (zebrafish): dhx38
Schizosaccharomyces pombe (fission yeast): prp16
Oryza sativa japonica (Japanese rice): 4343339

## Cross-references
COG: COG1643
GO: 0034458

## References
Schwer B and Guthrie C. PRP16 is an RNA-dependent ATPase that interacts transiently with the spliceosome. Nature 349:494-9 (1991) PMID:1825134
